OSTF1 (osteoclast stimulating factor 1)
Signalling relations curated in SPIKE. Organism: Homo sapiens.

- Interacts with: ADI1 (Y2H) [PMID 17145710, 17353931]; EXT1 (Y2H) [PMID 17145710, 17353931]; KLHL8 (IP) [PMID 16713569]; CLEC3B (Y2H) [PMID 17145710, 17353931]; SMN2 (Y2H) [PMID 11551898]; SMN1 (IP) [PMID 16189514]; FABP4 (Y2H) [PMID 17145710, 17353931]